Reaction: 2-oxoglutarate (MNXM1368744) + H(+) (MNXM1) + O2 (MNXM735438) + chloride (MNXM735978) + 12-epi-hapalindole C isonitrile (MNXM818797) = CO2 (MNXM13) + succinate (MNXM25) + 12-epi-hapalindole E (MNXM818798) + H2O (WATER)
Mass and charge balanced.
Compounds:
- 2-oxoglutarate (MNXM1368744; chebi:16810), C5H4O5, charge -2, SMILES O=C([O-])CCC(=O)C(=O)[O-]
- H(+) (MNXM1; mnx:PROTON), H, charge 1, SMILES [H+]
- O2 (MNXM735438; chebi:15379), O2, charge 0, SMILES O=O
- chloride (MNXM735978; chebi:17996), Cl, charge -1, SMILES [Cl-]
- 12-epi-hapalindole C isonitrile (MNXM818797; chebi:222284), C21H24N2, charge 0, SMILES [C-]#[N+][C@@H]1[C@H](C2=CNC3=C2C=CC=C3)[C@@H](C(=C)C)CC[C@@]1(C)C=C
- CO2 (MNXM13; chebi:16526), CO2, charge 0, SMILES O=C=O
- succinate (MNXM25; chebi:30031), C4H4O4, charge -2, SMILES O=C([O-])CCC(=O)[O-]
- 12-epi-hapalindole E (MNXM818798; chebi:220080), C21H23ClN2, charge 0, SMILES [C-]#[N+][C@@H]1[C@H](C2=CNC3=C2C=CC=C3)[C@@H](C(=C)C)C[C@@H](Cl)[C@@]1(C)C=C
- H2O (WATER; mnx:WATER), H2O, charge 0, SMILES [H]O[H]

The same reaction in each source database:
- MetaCyc: 12-epi-hapalindole C + 2-oxoglutarate + dioxygen + chloride + H+ => 12-epi-hapalindole E + succinate + CO2 + H2O

Names: hapalindole-type alkaloid chlorinase
EC numbers: 1.14.20.14 (hapalindole-type alkaloid chlorinase)
Source identifiers: MetaCyc RXN-19284
MetaNetX MNXR164256
